Agonism, Retinoic acid receptor leads to Decreased proliferation of cortical neural progenitor cells
Key event relationship 3113, AOP-Wiki
Upstream event: Agonism, Retinoic acid receptor
Downstream event: Decreased proliferation of cortical neural progenitor cells

Taxa (evidence): Homo sapiens (moderate)
Life stages: During brain development (high)

Part of:
- Retinoic acid receptor agonism during neurodevelopment leading to impaired learning and memory (AOP 520)
- Retinoic acid receptor agonism during neurodevelopment leading to microcephaly (AOP 523)

Evidence collection:
A systematic search was performed in PubMed database. Search and acquisition dates: July 2023
Search terms: neuronal progenitor AND proliferation AND retinoic acid;
Search returned 121 results, Screened abstracts: 63
Exclusion criteria: proliferation at any postnatal stage, proliferation in carcinoma-derived cells (dysregulated cell cycle), proliferation of neuroblastoma cells (are carcinomas and often extracranial in origin), proliferation of non-neuronal progenitors

Biological plausibility:
Rara and Rarb are co-expressed in the developing mouse telencephalon, particularly in the corpus striatum, hippocampus and cortex (Ruberte et al., 1993; Yamagata et al., 1994), and exposure to retinoids during prenatal development can lead to microcephaly in humans (Lammer et al., 1985), rodents (Colakoğlu and Kükner, 2004; Shenefelt, 1972; Irving et al., 1986), zebrafish (Herrmann, 1995) and Xenopus (Durston et al., 1989). Furthermore, active transcriptional repression mediated by unligated RARs is necessary for correct specification of anterior structures, including the forebrain (Niederreither and Dollé, 2008). As evidenced by studies in Xenopus laevis, RAR activation during early neurodevelopment leads to anterior truncations. Expressing a dominant-negative co-repressor, which inhibits RAR-mediated transcriptional repression, or reducing RARα protein with morpholino antisense oligonucleotides, results in neurodevelopmental defects that parallel those caused by excess RA (Koide et al., 2001). Later on, active RAR signalling instructs corticogenesis, through an atRA gradient secreted from the meninges (Siegenthaler et al., 2009).

Empirical evidence:
Current evidence suggests that activation of RAR reduces proliferation of human cortical NPCs (Koch et al., manuscript in preparation; Culbreth et al., 2012). Data regarding the effects of RAR agonism on cortical NPC proliferation in other species is lacking, although a few studies suggest that proliferation of various populations of neural progenitors may also be negatively affected by exposure to RAR agonists in rat (Goncalves et al, 2009), mouse (Kim et al., 2009; Wohl and Weiss, 1998), chicken (Salvarezza and Rovasio, 1997), zebrafish (Kinikoglu et al., 2014), and xenopus (Janesick et al., 2013).
RAR activation using atRA reduces human cortical NPC proliferation in cultured NPCs (Nestin and Sox2-positive) derived from cortices of 16- to 19-week old fetuses (Koch et al., manuscript in preparation). This Neurosphere Assay for the assessment of NPC proliferation through BrdU incorporation (called NPC1) was developed and scientifically validated at the Leibniz Research Institute for Environmental Medicine (Koch et al., 2022). The NPC1 assay is part of the developmental neurotoxicity in vitro test battery under consideration by the OECD and EFSA (Fritsche et al., 2017; Masjosthusmann et al., 2020; Sachana et al., 2021).
Another study showing decreased proliferation upon exposure to atRA of human NPC cells has used the ReNcell CX (ReN CX) model (Culbreth et al., 2012). Nestin- and Sox2-positive ReN CX cells, which are immortalised human neural progenitors obtained from 14-week fetal cortex (Donato et al., 2007), were exposed to 1-30 μM atRA for 24 hours and proliferation was assessed through a BrdU incorporation assay. The authors reported that 30 μM atRA was the threshold concentration observed to induce at least a 50% decrease in BrdU incorporation (Culbreth et al., 2012).
It is not yet established which RAR isotype is responsible for mediating the reduction in cortical NPC proliferation, but there is some indication that RARα mediates this effect in forebrain progenitors. Goncalves et al., showed that selective activation of RARα in cultured rat fetal forebrain NPCs decreases proliferation, whereas activation of RARβ increases NPC proliferation, as assessed using ki67 staining (Goncalves et al, 2009).

References:
1. Ruberte E, Friederich V, Chambon P, Morriss-Kay G. Retinoic acid receptors and cellular retinoid binding proteins. III. Their differential transcript distribution during mouse nervous system development. Development. 1993;118(1):267-82.
2. Yamagata T, Momoi MY, Yanagisawa M, Kumagai H, Yamakado M, Momoi T. Changes of the expression and distribution of retinoic acid receptors during neurogenesis in mouse embryos. Brain Res Dev Brain Res. 1994;77(2):163-76.
3. Lammer EJ, Chen DT, Hoar RM, Agnish ND, Benke PJ, Braun JT, et al. Retinoic acid embryopathy. N Engl J Med. 1985;313(14):837-41.
4. Colakoğlu N, Kükner A. Teratogenicity of retinoic acid and its effects on TGF-beta2 expression in the developing cerebral cortex of the rat. J Mol Histol. 2004;35(8-9):823-7.
5. Shenefelt RE. Morphogenesis of malformations in hamsters caused by retinoic acid: relation to dose and stage at treatment. Teratology. 1972;5(1):103-18.
6. Irving DW, Willhite CC, Burk DT. Morphogenesis of isotretinoin-induced microcephaly and micrognathia studied by scanning electron microscopy. Teratology. 1986;34(2):141-53.
7. Herrmann K. Teratogenic effects of retinoic acid and related substances on the early development of the zebrafish (Brachydanio rerio) as assessed by a novel scoring system. Toxicol In Vitro. 1995;9(3):267-83.
8. Durston AJ, Timmermans JP, Hage WJ, Hendriks HF, de Vries NJ, Heideveld M, et al. Retinoic acid causes an anteroposterior transformation in the developing central nervous system. Nature. 1989;340(6229):140-4.
9. Niederreither K, Dollé P. Retinoic acid in development: towards an integrated view. Nat Rev Genet. 2008;9(7):541-53.
10. Koide T, Downes M, Chandraratna RA, Blumberg B, Umesono K. Active repression of RAR signaling is required for head formation. Genes Dev. 2001;15(16):2111-21.
11. Siegenthaler JA, Ashique AM, Zarbalis K, Patterson KP, Hecht JH, Kane MA, et al. Retinoic acid from the meninges regulates cortical neuron generation. Cell. 2009;139(3):597-609.
12. Culbreth ME, Harrill JA, Freudenrich TM, Mundy WR, Shafer TJ. Comparison of chemical-induced changes in proliferation and apoptosis in human and mouse neuroprogenitor cells. Neurotoxicology. 2012;33(6):1499-510.
13. Goncalves MB, Agudo M, Connor S, McMahon S, Minger SL, Maden M, et al. Sequential RARbeta and alpha signalling in vivo can induce adult forebrain neural progenitor cells to differentiate into neurons through Shh and FGF signalling pathways. Dev Biol. 2009;326(2):305-13.
14. Kim M, Habiba A, Doherty JM, Mills JC, Mercer RW, Huettner JE. Regulation of mouse embryonic stem cell neural differentiation by retinoic acid. Dev Biol. 2009;328(2):456-71.
15. Wohl CA, Weiss S. Retinoic acid enhances neuronal proliferation and astroglial differentiation in cultures of CNS stem cell-derived precursors. J Neurobiol. 1998;37(2):281-90.
16. Salvarezza SB, Rovasio RA. Exogenous retinoic acid decreases in vivo and in vitro proliferative activity during the early migratory stage of neural crest cells. Cell Prolif. 1997;30(2):71-80.
17. Kinikoglu B, Kong Y, Liao EC. Characterization of cultured multipotent zebrafish neural crest cells. Exp Biol Med (Maywood). 2014;239(2):159-68.
18. Janesick A, Abbey R, Chung C, Liu S, Taketani M, Blumberg B. ERF and ETV3L are retinoic acid-inducible repressors required for primary neurogenesis. Development. 2013;140(15):3095-106.
19. Koch K, Bartmann K, Hartmann J, Kapr J, Klose J, Kuchovská E, et al. Scientific Validation of Human Neurosphere Assays for Developmental Neurotoxicity Evaluation. Front Toxicol. 2022;4:816370.
20. Fritsche E, Crofton KM, Hernandez AF, Hougaard Bennekou S, Leist M, Bal-Price A, et al. OECD/EFSA workshop on developmental neurotoxicity (DNT): The use of non-animal test methods for regulatory purposes. ALTEX. 2017;34(2):311-5.
21. Masjosthusmann S, Blum J, Bartmann K, Dolde X, Holzer A-K, Stürzl L-C, et al. Establishment of an a priori protocol for the implementation and interpretation of an in-vitro testing battery for the assessment of developmental neurotoxicity. EFSA Supporting Publications. 2020;17(10):1938E.
22. Sachana M, Shafer TJ, Terron A. Toward a Better Testing Paradigm for Developmental Neurotoxicity: OECD Efforts and Regulatory Considerations. Biology (Basel). 2021;10(2).
23. Donato R, Miljan EA, Hines SJ, Aouabdi S, Pollock K, Patel S, et al. Differential development of neuronal physiological responsiveness in two human neural stem cell lines. BMC Neurosci. 2007;8:36.